Escherichia coli K-12 MG1655: enzymatic reactions outside pathways, EC 5.2

Source: EcoCyc

Reactions:
- peptidylproline (ω = 180) <=> peptidylproline (ω = 0) (EC 5.2.1.8; PEPTIDYLPROLYL-ISOMERASE-RXN; location: periplasmic space (sensu Gram-negative Bacteria), cytosol)
   enzyme: peptidyl-prolyl cis-trans isomerase, encoded by tig (b0436); evidence: experimental, PMID 8633085
   enzyme: peptidyl-prolyl cis-trans isomerase, encoded by ppiB (b0525); evidence: experimental, PMID 2007139, 27868330, 31407206, 32545723
   enzyme: peptidyl-prolyl cis-trans isomerase, encoded by ppiA (b3363); evidence: experimental, PMID 2190212
   enzyme: peptidyl-prolyl cis-trans isomerase, encoded by fklB (b4207); inhibited by FK-506; evidence: experimental, PMID 8703024, 32545723
   enzyme: peptidyl-prolyl cis-trans isomerase, encoded by slyD (b3349); Km peptidylproline (ω = 180) 1100 µM; evidence: experimental, PMID 9188461, 9344417, 19785464, 34279937. Note: The apparent Kcat/KM value in a protease-free assay is 2.8x10^6 M^-1s^-1 [PMID 19785464]. The substrate specificity of the enzyme was measured using a library of fluorescent peptides, showing high activity with hydrophobic residues such as Leu, Tyr, and Phe [PMID 19785464].
   enzyme: peptidyl-prolyl cis-trans isomerase, encoded by surA (b0053); evidence: experimental, PMID 8985185
   enzyme: peptidyl-prolyl cis-trans isomerase, encoded by fkpA (b3347); inhibited by FK-506, rapamycin; evidence: experimental, PMID 11123702
   enzyme: peptidyl-prolyl cis-trans isomerase, encoded by ppiC (b3775); inhibited by juglone (irreversible); evidence: experimental, PMID 10100858, 8163020, 7925971, 9720925, 16331962, 32545723. Note: PpiC prefers amino acid residues with hydrophobic side chains such as leucine and phenylalanine in the P1 position of the peptide substrate [PMID 8163020] and shows only a slight preference for nonpolar residues following proline [PMID 21510665].  The kcat/Km value measured for the substrate Suc-Ala-Leu-Pro-Phe-4NA is 1.69x10^7 M^-1s^-1 [PMID 8163020]; for Suc-Ala-Ser-Pro-Phe-pNA, it is 368 mM^-1s^-1 [PMID 16331962].
   enzyme: peptidyl-prolyl cis-trans isomerase, encoded by fkpB (b0028); evidence: experimental, PMID 9188461, 29155566, 32545723. Note: The kcat/Km for the substrate Suc-Ala-Phe-Pro-Phe-4NA was measured to be 7,400 M^-1 s^-1 [PMID 9188461]; using Abz-Ala-Leu-Pro-Phe-pNA, it was measured to be 1,220 M^-1 s^-1 [PMID 29155566].
